Organism: Pseudomonas aeruginosa UCBPP-PA14
EC: 2.7.1.2

## Reactions catalysed
D-Glucose + Adenosine triphosphate => Hydrogen Ion + Adenosine diphosphate + β-D-Glucose 6-phosphate
β-D-Glucose + Adenosine triphosphate => Hydrogen Ion + Adenosine diphosphate + β-D-Glucose 6-phosphate
β-D-Glucopyranuronic acid + Adenosine triphosphate => Glucose 6-phosphate + Adenosine diphosphate + Hydrogen Ion

Enzyme or complex: glucokinase (Glucokinase, glk, UniProt Q02PZ9)